Compound: Corilagin
KEGG compound C10219

Properties:
* Formula: C27H22O18
* Exact mass: 634.0806
* Mol weight: 634.45

Classification:
* Phytochemical compounds > Others > Tannins and galloyl derivatives > Ellagitannins

Cross-references:
* CAS: 23094-69-1
* PubChem: 12405
* KNApSAcK: C00002915
* NIKKAJI: J338.244C
